(2E)-ethylidene-4-hydroxy-5-methyl-3(2H)-furanone (cpd37293) in ModelSEED biochemistry

formula C6H6O3, charge 0, mass 126.11; SMILES C=c1oc(=C)c(O)c1O; InChIKey XRYUGPBPNUAFAE-UHFFFAOYSA-N

Synonyms: 4-Hydroxy-5-methyl-2-methylenefuran-3(2H)-one; 4-hydroxy-5-methyl-2-methylene-3(2H)-furanone; 4-hydroxy-5-methyl-2-methylene-3-furanone; 4-hydroxy-5-methyl-2-methylenefuran-3(2H)-one

KEGG C20718; MetaCyc CPD-10205; ChEBI 76245

Formed in:
- Formaldehyde + H+ + 4-hydroxy-5-methyl-3-2H-furanone => H2O + (2E)-ethylidene-4-hydroxy-5-methyl-3(2H)-furanone (rxn25664)
- 4-hydroxy-2,5-dimethyl-3(2H)-furanone + NAD-P-OR-NOP <=> H+ + NADH-P-OR-NOP + (2E)-ethylidene-4-hydroxy-5-methyl-3(2H)-furanone (rxn48328)
Consumed in:
- NADPH + H+ + (2E)-ethylidene-4-hydroxy-5-methyl-3(2H)-furanone => NADP + 4-hydroxy-2,5-dimethyl-3(2H)-furanone (rxn25668)
- NADH + H+ + (2E)-ethylidene-4-hydroxy-5-methyl-3(2H)-furanone => NAD + 4-hydroxy-2,5-dimethyl-3(2H)-furanone (rxn40347, EC 1.3.1.105)
- H2O + Phosphate + (2E)-ethylidene-4-hydroxy-5-methyl-3(2H)-furanone => 1-deoxy-2,3-hexodiulose-6-phosphate (rxn43825)